TAG1 (SGD:S000004163)
GO-CAM causal activity model. Organism: Saccharomyces cerevisiae S288C.

Annotated activities:
- TAG1 has no recorded molecular function [GO_REF:0000015]
Other statements:
- TAG1 (located in fungal-type vacuole membrane) [PMID 19001347]